Pathway figure: ZnO NPs-induced neuroinflammation
Paper: Neuroinflammation is induced by tongue-instilled ZnO nanoparticles via the Ca2+-dependent NF-κB and MAPK pathways. Huimin Liang, et al. Part Fibre Toxicol. 2018;15:39. PMC6194560, Fig. 11
Possible Homo sapiens genes, matched automatically to the figure's text: REL, IL6, NFKB1, RELA, MAPK3, RELB, NPS, NFKB2, MAPK1, TNF, MAPK11, MAPK14, MAPK12, MAPK13

Caption: Model of ZnO NPs-induced neuroinflammation in the CNS via the taste nerve pathway and the related mechanisms underlying ZnO NPs-induced neuroinflammation. ZnO NPs could be taken up by taste buds and transfer to CNS via taste nerve pathway, which would further induce neuroinflammation. The cytological experiments show that ZnO NPs get into cells in the CNS (microglia and neuron), which induce LDH and Ca2+ release. The increases of Ca2+ can be elicited by multiple plasma membrane channels. Subsequently, the increase Ca2+ activate NF-κB, ERK and p38 signaling pathway, cause the release of proinflammatory cytokines and neuroinflammation. Abbreviations: ZnO: zinc oxide nanoparticles; CNS: central nervous system
